OptFlux repository model iCyh755: genome-scale metabolic model of an organism that the file does not name

The model has 1161 reactions, 1112 metabolites and 754 genes. Metabolites by compartment: cytosol 966, periplasm 72, extracellular 57, thylakoid Lumen 9, carboxysome 8.
The model file names no subsystems; reactions are grouped by the subsystem or pathway that their identifiers have in BiGG, VMH, KEGG or MetaCyc, so a group may be only a fragment of its pathway.

Subsystems (reactions, genes):
- Reactions with no subsystem: 258, 157
- Transport: 121, 89
- Pyrimidine metabolism: 58, 33
- Exchange and demand reactions: 56, 0
- Purine metabolism: 53, 45
- Porphyrin and chlorophyll metabolism: 50, 46
- Fatty acid biosynthesis: 38, 23
- Arginine and proline metabolism: 21, 17
- Aminoacyl-tRNA biosynthesis: 19, 23
- Glycolysis / Gluconeogenesis: 18, 21
- Metabolism of xenobiotics by cytochrome P450: 18, 3
- Alanine, aspartate and glutamate metabolism: 17, 18
- Amino sugar and nucleotide sugar metabolism: 17, 13
- Phenylalanine, tyrosine and tryptophan biosynthesis: 17, 16
- Carotenoid biosynthesis: 16, 6
- Folate biosynthesis: 16, 18
- Valine, leucine and isoleucine biosynthesis: 16, 10
- Cysteine and methionine metabolism: 15, 14
- Terpenoid backbone biosynthesis: 14, 9
- Nicotinate and nicotinamide metabolism: 13, 13
- Pentose phosphate pathway: 13, 14
- Glycine, serine and threonine metabolism: 12, 13
- Glyoxylate and dicarboxylate metabolism: 12, 18
- Histidine metabolism: 12, 12
- Oxidative Phosphorylation: 12, 37
- Photosynthesis: 11, 54
- Ubiquinone and other terpenoid-quinone biosynthesis: 11, 16
- Pantothenate and CoA biosynthesis: 10, 9
- Pyruvate metabolism: 9, 11
- Lysine biosynthesis: 9, 8
- Riboflavin metabolism: 9, 5
- Tryptophan metabolism: 9, 5
- Glutathione metabolism: 8, 9
- One carbon pool by folate: 8, 7
- Starch and sucrose metabolism: 8, 6
- Flavonoid biosynthesis: 7, 1
- Streptomycin biosynthesis: 6, 8
- Carbon fixation in photosynthetic organisms: 6, 9
- Fructose and mannose metabolism: 6, 8
- Glycerophospholipid metabolism: 5, 4
- Vitamin B6 metabolism: 5, 4
- Galactose metabolism: 4, 4
- Citrate cycle (TCA cycle): 4, 5
- Lipopolysaccharide biosynthesis: 4, 4
- Nitrogen metabolism: 4, 6
- Thiamine metabolism: 4, 4
- Inositol phosphate metabolism: 4, 4
- Tyrosine metabolism: 4, 2
- Biotin metabolism: 3, 3
- D-Glutamine and D-glutamate metabolism: 3, 3
- Glycerolipid metabolism: 3, 4
- Methane metabolism: 3, 4
- Peptidoglycan biosynthesis: 3, 3
- Sulfur metabolism: 3, 3
- Valine, leucine and isoleucine degradation: 3, 1
- Arachidonic acid metabolism: 3, 2
- D-Alanine metabolism: 2, 2
- beta-Alanine metabolism: 2, 2
- Lysine degradation: 2, 2
- Propanoate metabolism: 2, 2
- Taurine and hypotaurine metabolism: 2, 2
- Pentose and glucuronate interconversions: 2, 1
- Sesquiterpenoid and triterpenoid biosynthesis: 2, 1
- Phenylalanine metabolism: 2, 4
- Transport, extracellular: 2, 3
- arsenic detoxification (mammals): 2, 2
- Fatty Acid Degradation: 2, 1
- tetrahydropteridine recycling: 2, 1
- long-chain fatty acid activation: 2, 13
- Butirosin and neomycin biosynthesis: 2, 1
- C4 photosynthetic carbon assimilation cycle, NAD-ME type: 2, 0
- glycerol degradation I: 2, 0
- Butanoate metabolism: 2, 1
- Carbon fixation pathways in prokaryotes: 1, 2
- superpathway of chorismate metabolism: 1, 2
- hydrogen oxidation II (aerobic, NAD): 1, 5
- hydrogen oxidation III (anaerobic, NADP): 1, 5
- L-lysine biosynthesis I: 1, 1
- superoxide radicals degradation: 1, 1
- (aminomethyl)phosphonate degradation: 1, 1
- pentose phosphate pathway (oxidative branch) I: 1, 1
- iron reduction and absorption: 1, 1
- beta-alanine biosynthesis II: 1, 1
- UREA CYCLE: 1, 2
- pyruvate fermentation to ethanol II: 1, 1
- Glycogen and sucrose metabolism: 1, 1
- rubber biosynthesis: 1, 1
- superpathway of ergosterol biosynthesis I: 1, 1
- arsenate detoxification IV (mycothiol): 1, 1
- NAD de novo biosynthesis IV (anaerobic): 1, 1
- vancomycin resistance I: 1, 1
- Vitamin B12 metabolism: 1, 1
- Polyprenyl Metabolism: 1, 1
- octane oxidation: 1, 13
- superpathway of fatty acid biosynthesis II (plant): 1, 13
- fatty acid salvage: 1, 13
- Drug metabolism - other enzymes: 1, 1
- erythro-tetrahydrobiopterin biosynthesis I: 1, 1
- phenylmercury acetate degradation: 1, 1
- Drug metabolism - cytochrome P450: 1, 3
- succinoglycan biosynthesis: 1, 4
- Penicillin and cephalosporin biosynthesis: 1, 1
- N-Glycan biosynthesis: 1, 2
- Linoleic acid metabolism: 1, 1
- Selenocompound metabolism: 1, 1
- Transport, Outer Membrane: 1, 0
- Inorganic Ion Transport and Metabolism: 1, 0
- Transport, periplasmatic: 1, 0
- TCA cycle IV (2-oxoglutarate decarboxylase): 1, 1

Biomass reaction Biomass Formation Dark Phase: 30 H2O + 0.01592 NAD + 0.0005083 NADH + 30.1208 ATP + 0.001715 AMP + 1.286e-05 NADP + 0.0007349 NADPH + 0.14358 L-Alanyl-tRNA + 0.0727646 Asn-tRNA(Asn) + 0.0742772 L-Aspartyl-tRNA(Asp) + 0.01531 UDP-glucose + 0.120776 UTP + 0.074024 CTP + 0.033728 TTP + 0.003736 Acetyl-CoA + 0.008573 CoA + 0.0504848 L-Arginyl-tRNA + 0.0765566 L-Prolyl-tRNA(Pro) + 0.001041 FAD + 0.001408 Succinyl-CoA + 0.0160947 L-Cysteinyl-tRNA(Cys) + 0.0260067 L-Methionyl-tRNA + 0.001076 10-Formyltetrahydrofolate + 0.074024 GTP + 0.001076 5-10-Methylenetetrahydrofolate + 0.0695168 Gln-tRNA(Gln) + 0.0878717 L-Glutamyl-tRNA-Glu + 0.166772 Glycyl-tRNA(Gly) + 0.118381 L-Seryl-tRNA(Ser) + 0.0942921 L-Threonyl-tRNA(Thr) + 0.0238794 L-Histidyl-tRNA(His) + 0.000108673 1,2-Diacyl-3-beta-D-galactosyl-sn-glycerol (n-C14) + 2.2416e-05 Digalactosyl-diacylglycerol(n-C14) + 0.000999789 1,2-Diacyl-3-beta-D-galactosyl-sn-glycerol (n-C16) + 0.000206227 Digalactosyl-diacylglycerol(n-C16) + 0.000152142 1,2-Diacyl-3-beta-D-galactosyl-sn-glycerol (n-C16:1) + 3.13824e-05 Digalactosyl-diacylglycerol(n-C16:1) + 2.17345e-05 1,2-Diacyl-3-beta-D-galactosyl-sn-glycerol (n-C18:0) + 4.4832e-06 Digalactosyl-diacylglycerol(n-C18:0) + 8.69382e-05 1,2-Diacyl-3-beta-D-galactosyl-sn-glycerol (n-C18:1) + 1.79328e-05 Digalactosyl-diacylglycerol(n-C18:1) + 0.000108673 1,2-Diacyl-3-beta-D-galactosyl-sn-glycerol (n-C18:2) + 2.2416e-05 Digalactosyl-diacylglycerol(n-C18:2) + 0.000695505 1,2-Diacyl-3-beta-D-galactosyl-sn-glycerol (n-C18:3) + 0.000143462 Digalactosyl-diacylglycerol(n-C18:3) + 2.97684e-05 Phosphatidylglycerol (dioctadec-9-12-dienoyl, n-C18:2) + 0.000190518 Phosphatidylglycerol (dioctadec-9-12-15-trienoyl, n-C18:3) + 2.97684e-05 Phosphatidylglycerol ditetradecanoyl + 0.00027387 Phosphatidylglycerol dihexadecanoyl + 4.16758e-05 Phosphatidylglycerol dihexadec-9-enoyl + 5.95369e-06 Phosphatidylglycerol dioctadecanoyl + 2.38147e-05 Phosphatidylglycerol dioctadec-11-enoyl + 0.0746985 L-Lysyl-tRNA + 0.292671 dTDP-rhamnose + 0.000580869 Chlorophyll a + 0.000308517 (3Z)-Phycocyanobilin + 0.033728 dATP + 0.020672 dCTP + 0.020672 dGTP + 0.4114 Glycogen + 0.0354079 L-Tyrosyl-tRNA(Tyr) + 0.0488713 L-Phenylalanyl-tRNA(Phe) + 0.013654 L-Tryptophanyl-tRNA(Trp) + 0.111643 L-Isoleucyl-tRNA(Ile) + 0.164565 L-Leucyl-tRNA + 0.101207 L-Valyl-tRNA(Val) + 0.000657139 beta-Carotene + 0.000310088 Zeaxanthin + 0.000232391 (3R,2'S)-Myxol 2'-(2,4-di-O-methyl-alpha-L-fucoside) + 0.08798 Cyanophycin dimer + 1.84708e-05 Sulfoquinovosyldiacylglycerol (n-C14:0) + 0.000169931 Sulfoquinovosyldiacylglycerol (n-C16:0) + 2.58591e-05 Sulfoquinovosyldiacylglycerol (n-C16:1) + 3.69415e-06 Sulfoquinovosyldiacylglycerol (n-C18:0) + 1.47766e-05 Sulfoquinovosyldiacylglycerol (n-C18:1) + 1.84708e-05 Sulfoquinovosyldiacylglycerol (n-C18:2) + 0.000118213 Sulfoquinovosyldiacylglycerol (n-C18:3) + 0.000320229 Echinenone => 30 ADP + 30 Phosphate + 0.14358 tRNA(Ala) + 0.0727646 tRNA(Asn) + 0.0742772 tRNA(Asp) + 0.0504848 tRNA(Arg) + 0.0765566 tRNA(Pro) + 0.0160947 tRNA(Cys) + 0.0260067 tRNA(Met) + 0.0695168 tRNA(Gln) + 0.0878717 tRNA-Glu + 0.166772 tRNA(Gly) + 0.118381 tRNA(Ser) + 0.0942921 tRNA(Thr) + 0.0238794 tRNA(His) + 0.0746985 tRNA(Lys) + 0.0354079 tRNA(Tyr) + 0.0488713 tRNA(Phe) + 0.013654 tRNA(Trp) + 0.111643 tRNA(Ile) + 0.164565 tRNA(Leu) + 0.101207 tRNA(Val)

Biomass reaction Biomass Formation Dark Phase: 30 H2O + 0.01592 NAD + 0.0005083 NADH + 30.1208 ATP + 0.001715 AMP + 1.286e-05 NADP + 0.0007349 NADPH + 0.273906 L-Alanyl-tRNA + 0.138812 Asn-tRNA(Asn) + 0.141698 L-Aspartyl-tRNA(Asp) + 0.01531 UDP-glucose + 0.120776 UTP + 0.074024 CTP + 0.033728 TTP + 0.003736 Acetyl-CoA + 0.008573 CoA + 0.0963094 L-Arginyl-tRNA + 0.146046 L-Prolyl-tRNA(Pro) + 0.001041 FAD + 0.001408 Succinyl-CoA + 0.0307037 L-Cysteinyl-tRNA(Cys) + 0.0496129 L-Methionyl-tRNA + 0.001076 10-Formyltetrahydrofolate + 0.074024 GTP + 0.001076 5-10-Methylenetetrahydrofolate + 0.132617 Gln-tRNA(Gln) + 0.167632 L-Glutamyl-tRNA-Glu + 0.318149 Glycyl-tRNA(Gly) + 0.225835 L-Seryl-tRNA(Ser) + 0.17988 L-Threonyl-tRNA(Thr) + 0.0455546 L-Histidyl-tRNA(His) + 0.000108673 1,2-Diacyl-3-beta-D-galactosyl-sn-glycerol (n-C14) + 2.2416e-05 Digalactosyl-diacylglycerol(n-C14) + 0.000999789 1,2-Diacyl-3-beta-D-galactosyl-sn-glycerol (n-C16) + 0.000206227 Digalactosyl-diacylglycerol(n-C16) + 0.000152142 1,2-Diacyl-3-beta-D-galactosyl-sn-glycerol (n-C16:1) + 3.13824e-05 Digalactosyl-diacylglycerol(n-C16:1) + 2.17345e-05 1,2-Diacyl-3-beta-D-galactosyl-sn-glycerol (n-C18:0) + 4.4832e-06 Digalactosyl-diacylglycerol(n-C18:0) + 8.69382e-05 1,2-Diacyl-3-beta-D-galactosyl-sn-glycerol (n-C18:1) + 1.79328e-05 Digalactosyl-diacylglycerol(n-C18:1) + 0.000108673 1,2-Diacyl-3-beta-D-galactosyl-sn-glycerol (n-C18:2) + 2.2416e-05 Digalactosyl-diacylglycerol(n-C18:2) + 0.000695505 1,2-Diacyl-3-beta-D-galactosyl-sn-glycerol (n-C18:3) + 0.000143462 Digalactosyl-diacylglycerol(n-C18:3) + 2.97684e-05 Phosphatidylglycerol (dioctadec-9-12-dienoyl, n-C18:2) + 0.000190518 Phosphatidylglycerol (dioctadec-9-12-15-trienoyl, n-C18:3) + 2.97684e-05 Phosphatidylglycerol ditetradecanoyl + 0.00027387 Phosphatidylglycerol dihexadecanoyl + 4.16758e-05 Phosphatidylglycerol dihexadec-9-enoyl + 5.95369e-06 Phosphatidylglycerol dioctadecanoyl + 2.38147e-05 Phosphatidylglycerol dioctadec-11-enoyl + 0.142502 L-Lysyl-tRNA + 0.292671 dTDP-rhamnose + 0.00119755 Chlorophyll a + 0.000911914 (3Z)-Phycocyanobilin + 0.033728 dATP + 0.020672 dCTP + 0.020672 dGTP + 0.4114 Glycogen + 0.0675473 L-Tyrosyl-tRNA(Tyr) + 0.0932313 L-Phenylalanyl-tRNA(Phe) + 0.0260477 L-Tryptophanyl-tRNA(Trp) + 0.21298 L-Isoleucyl-tRNA(Ile) + 0.31394 L-Leucyl-tRNA + 0.193071 L-Valyl-tRNA(Val) + 0.000864265 beta-Carotene + 0.000407825 Zeaxanthin + 0.000305639 (3R,2'S)-Myxol 2'-(2,4-di-O-methyl-alpha-L-fucoside) + 0.08798 Cyanophycin dimer + 1.84708e-05 Sulfoquinovosyldiacylglycerol (n-C14:0) + 0.000169931 Sulfoquinovosyldiacylglycerol (n-C16:0) + 2.58591e-05 Sulfoquinovosyldiacylglycerol (n-C16:1) + 3.69415e-06 Sulfoquinovosyldiacylglycerol (n-C18:0) + 1.47766e-05 Sulfoquinovosyldiacylglycerol (n-C18:1) + 1.84708e-05 Sulfoquinovosyldiacylglycerol (n-C18:2) + 0.000118213 Sulfoquinovosyldiacylglycerol (n-C18:3) + 0.000421163 Echinenone => 30 ADP + 30 Phosphate + 0.273906 tRNA(Ala) + 0.138812 tRNA(Asn) + 0.141698 tRNA(Asp) + 0.0963094 tRNA(Arg) + 0.146046 tRNA(Pro) + 0.0307037 tRNA(Cys) + 0.0496129 tRNA(Met) + 0.132617 tRNA(Gln) + 0.167632 tRNA-Glu + 0.318149 tRNA(Gly) + 0.225835 tRNA(Ser) + 0.17988 tRNA(Thr) + 0.0455546 tRNA(His) + 0.142502 tRNA(Lys) + 0.0675473 tRNA(Tyr) + 0.0932313 tRNA(Phe) + 0.0260477 tRNA(Trp) + 0.21298 tRNA(Ile) + 0.31394 tRNA(Leu) + 0.193071 tRNA(Val)